Organism: Homo sapiens

Regulation collected from pathway and interaction resources:
AR (Androgen receptor) regulates transcription of [this gene product] [HTRIdb; PMID 20610535]

Intercellular roles and location: intracellular

Target: ZNF771
Identifier: Q7L3S4
Protein name: Zinc finger protein 771